Eugenol
organism not stated, Comparative Toxicogenomics Database, MeSH D005054

Eugenol results in increased activity of protein:
- TRPV1 (PMID 14514756)
- TRPV3 (PMID 19135721)

Eugenol results in decreased activity of protein:
- E2F1 (PMID 15574415)

Eugenol affects the susceptibility to protein:
- TAC1 (PMID 21547684)

Interactions in context:
- ABCC1 protein results in increased transport of Eugenol (PMID 21284934)
- Indomethacin inhibits the reaction [ABCC1 protein results in increased transport of Eugenol] (PMID 21284934)
- [OR5D18 protein co-treated with GNA15 protein] affects the reaction [Eugenol results in increased abundance of Calcium] (PMID 12767924)
- capsazepine inhibits the reaction [Eugenol results in increased activity of TRPV1 protein] (PMID 14514756)
- Ruthenium Red inhibits the reaction [Eugenol results in increased activity of TRPV1 protein] (PMID 14514756)
- TYR protein results in increased oxidation of Eugenol (PMID 8620581)
